Regulated entity: SUGT1
Type: protein
Organism: Homo sapiens
Identifier: Q9Y2Z0
Protein name: Protein SGT1 homolog

Curated causal relations that act on it:
PLK1 (Serine/threonine-protein kinase PLK1) up-regulates the activity of SUGT1 by phosphorylation at Ser331 (VKRAMNKsFMESGGT).
  Evidence (PMID 22869522; Homo sapiens): Plk1 phosphorylates Sgt1 at the kinetochores to promote timely kinetochore-microtubule attachment Plk1 is required for the kinetochore localization of Sgt1 and phosphorylates serine 331 of Sgt1 at the kinetochores. This phosphorylation event enhances the association of the Hsp90-Sgt1 chaperone